Pathway: L-serine biosynthesis
Organism: Rattus norvegicus (Rat)

Class: Amino-acid biosynthesis

Sub-pathway: L-serine from 3-phospho-D-glycerate
Step 1 of 3: D-3-phosphoglycerate dehydrogenase, gene Phgdh, UniProt O08651, EC 1.1.1.95
  (2R)-3-phosphoglycerate + NAD(+) = 3-phosphooxypyruvate + NADH + H(+) [RHEA:12641] PMID:9163325
  Function: Catalyzes the reversible oxidation of 3-phospho-D-glycerate to 3-phosphonooxypyruvate, the first step of the phosphorylated L-serine biosynthesis pathway. Does not catalyze the reversible oxidation of 2-hydroxyglutarate to 2-oxoglutarate and the reversible oxidation of (S)-malate to oxaloacetate.
  Evidence for the pathway: experimental (PMID:9163325)
Step 3 of 3: Phosphoserine phosphatase, gene Psph, UniProt Q5M819, EC 3.1.3.3
  O-phospho-L-serine + H2O => L-serine + phosphate [RHEA:21208]
  O-phospho-D-serine + H2O => D-serine + phosphate [RHEA:24873]
  Cofactors: Mg(2+)
  Location: Cytoplasm, cytosol
  Evidence for the pathway: by similarity
